UMP biosynthesis via de novo pathway in Sinorhizobium fredii (strain HH103)

Class: Pyrimidine metabolism

Sub-pathway: UMP from orotate
Step 2 of 2: Orotidine 5'-phosphate decarboxylase, gene pyrF (SFHH103_03903), UniProt Q9EYV3, EC 4.1.1.23
  orotidine 5'-phosphate + H(+) = UMP + CO2 [RHEA:11596]
  Function: Catalyzes the decarboxylation of orotidine 5'-monophosphate (OMP) to uridine 5'-monophosphate (UMP).
  Evidence for the pathway: by sequence model
